MNXR117768: RXN-12855.c

Reaction: 4-[(1E)-3-carboxy-3-oxoprop-1-en-1-yl]-2,3-dihydro-1H-pyrrole-2-carboxylate (MNXM10160) = H(+) (MNXM1) + (4Z)-4-[(2E)-3-carboxylato-3-hydroxyprop-2-en-1-ylidene]-3,4-dihydro-2H-pyrrole-2-carboxylate (MNXM9428)
Mass and charge balanced.
Compounds:
- 4-[(1E)-3-carboxy-3-oxoprop-1-en-1-yl]-2,3-dihydro-1H-pyrrole-2-carboxylate (MNXM10160; metacycM:CPD-13901), C9H8NO5, charge -1, SMILES O=C([O-])C(=O)/C=C/C1=C[NH2+]C(C(=O)[O-])C1
- H(+) (MNXM1; mnx:PROTON), H, charge 1, SMILES [H+]
- (4Z)-4-[(2E)-3-carboxylato-3-hydroxyprop-2-en-1-ylidene]-3,4-dihydro-2H-pyrrole-2-carboxylate (MNXM9428; seedM:cpd24083), C9H7NO5, charge -2, SMILES O=C([O-])C(=O)C=CC1C=NC(C(=O)[O-])C1

The same reaction in each source database:
- ModelSEED rxn23204 (RXN-12855.c): H+ + (4Z)-4-[(2E)-3-carboxylato-3-hydroxyprop-2-en-1-ylidene]-3,4-dihydro-2H-pyrrole-2-carboxylate = 4-(3-carboxy-3-oxo-propenyl)-2,3-dihydro-1H-pyrrole-2-carboxylate
